# yfcD

Organism: Escherichia coli K-12 MG1655
Source: RegulonDB 14.5
Location: 2418634-2419176, reverse strand
Promoter sequences: the transcription start is the capital letter

Genes in order:
1. yfcD (b2299): putative Nudix hydrolase YfcD

Transcription units:
- yfcD, from promoter yfcDp. Weak evidence, PMID 16862137.
